# 1-(6,8-difluoro-2-methyl-4-quinolinyl)-3-[4-(dimethylamino)phenyl]urea
Type: chemical
Organism: Homo sapiens
Identifier: CHEBI:92941

Targets:
1. 1-(6,8-difluoro-2-methyl-4-quinolinyl)-3-[4-(dimethylamino)phenyl]urea (chemical) down-regulates HCRTR1 by chemical inhibition. Other